sulfoacetaldehyde degradation III

Source: MetaCyc pathway diagram

Identifier: PWY-6718

Processes:
1. sulfoacetaldehyde + H+ + NADPH => NADP+ + isethionate
   catalysed by: IsfD
